thiamine diphosphate(out) = thiamine diphosphate(in)
Rhea reaction RHEA:75471

Left side:
- thiamine diphosphate [thiamine(1+) diphosphate(3−)] (outside): CHEBI:58937; formula C12H16N4O7P2S, charge -2; SMILES Cc1ncc(C[n+]2csc(CCOP(=O)([O-])OP(=O)([O-])[O-])c2C)c(N)n1
Right side:
- thiamine diphosphate [thiamine(1+) diphosphate(3−)] (inside): CHEBI:58937; formula C12H16N4O7P2S, charge -2; SMILES Cc1ncc(C[n+]2csc(CCOP(=O)([O-])OP(=O)([O-])[O-])c2C)c(N)n1
Reaction SMILES (left to right): CC1=NC(N)=C(C[N+]2=CSC(CCOP(=O)([O-])OP(=O)([O-])[O-])=C2C)C=N1>>CC1=NC(N)=C(C[N+]2=CSC(CCOP(=O)([O-])OP(=O)([O-])[O-])=C2C)C=N1
Status: approved, transport across a membrane, chemically balanced.
Cross-references: Reactome R-HSA-8875838.2

Enzymes curated in Swiss-Prot (7 proteins, 7 organisms):
- Homo sapiens (Human): SLC44A4, Choline transporter-like protein 4 (Q53GD3; experimental; PMID:24379411, PMID:26741288)
- Bos taurus (Bovine): SLC44A4, Choline transporter-like protein 4 (A3KMY4; by similarity)
- Danio rerio (Zebrafish) (Brachydanio rerio): slc44a4, Choline transporter-like protein 4 (Q7T2B0; by similarity)
- Mus musculus (Mouse): Slc44a4, Choline transporter-like protein 4 (Q91VA1; by similarity)
- Rattus norvegicus (Rat): Slc44a4, Choline transporter-like protein 4 (Q6MG71; by similarity)
- Sus scrofa (Pig): SLC44A4, Choline transporter-like protein 4 (A5PF08; by similarity)
- Xenopus laevis (African clawed frog): slc44a4, Choline transporter-like protein 4 (Q6GN42; by similarity)

Literature: PMID:24379411
